Pathway figure: The age-related shift in the DSB repair pathway choice in G1 cells
Paper: Age-associated deficient recruitment of 53BP1 in G1 cells directs DNA double-strand break repair to BRCA1/CtIP-mediated DNA-end resection. Teresa Anglada, et al. Aging (Albany NY). 2020 Dec 31;12(24):24872-24893. PMC7803562, F5
Possible Homo sapiens genes, matched automatically to the figure's text: TP53BP1, RBBP8, BRCA1, RPA1, RPA2, RPA3, RAD51

Caption: Model for the age-related shift in the DSB repair pathway choice in G1 cells. In response to DSB induction, 53BP1 is recruited to the break site in G1 cells from YDs and promotes repair by canonical non-homologous end-joining (c-NHEJ). Instead, in G1 AD cells, the deficient recruitment of 53BP1 permits the ectopic recruitment of BRCA1 to some DSBs, followed by CtIP-mediated DNA-end resection and RPA coating of the ssDNA. However, RAD51 loading is inhibited in these G1 cells and homologous recombination (HR) cannot be launched. Thus, DSBs from ADs that have suffered DNA-end resection in G1 become substrates for alternative DSB repair mechanisms, such as the alternative end-joining (Alt-EJ).
